B4GALT6 (Homo sapiens): relations recorded in HumanCyc
The pairs below are inferred automatically from reactions and complexes. Any citations are for those, not for the pair itself.

B4GALT6 catalyses a step that follows the step catalysed by GALT [PMID 10320813].
B4GALT6 catalyses a step that precedes the step catalysed by NME1 [PMID 9924799, 10320813]; NME2 [PMID 9924799, 10320813]; NME2P1 [PMID 10320813]; NME3 [PMID 10320813]; NME4 [PMID 9098850, 10320813]; NME5 [PMID 10320813]; NME6 [PMID 10320813]; NME7 [PMID 10320813]; RRM1 [PMID 10320813, 16376858]; RRM2 [PMID 10320813, 16376858]; RRM2B [PMID 10320813].